N-ethylmaleimide-S-glutathione
organism not stated, Comparative Toxicogenomics Database, MeSH C054449

N-ethylmaleimide-S-glutathione results in increased activity of protein:
- ABCC1 (PMID 22683417)

Interactions in context:
- raloxifene-4'-beta-glucuronide inhibits the reaction [N-ethylmaleimide-S-glutathione results in increased activity of ABCC1 protein] (PMID 22683417)
- raloxifene-6-beta-glucuronide inhibits the reaction [N-ethylmaleimide-S-glutathione results in increased activity of ABCC1 protein] (PMID 22683417)
- Raloxifene Hydrochloride inhibits the reaction [N-ethylmaleimide-S-glutathione results in increased activity of ABCC1 protein] (PMID 22683417)
